MNXR200596: reaction in the MetaNetX namespace

Reaction: diphosphate + N6-hydroxy-L-lysyl-[MbtF peptidyl-carrier domain] + AMP = a holo-[MbtF peptidyl-carrier domain] + N(6)-hydroxy-L-lysine + ATP
Mass and charge balanced.
EC numbers: 6.2.1

The same reaction in each source database:
- MetaCyc RXN185E-13: N6-hydroxy-L-lysine + a holo-[MbtF peptidyl-carrier domain] + ATP => N6-hydroxy-L-lysyl-[MbtF peptidyl-carrier domain] + AMP + diphosphate
